Analysis of severe asthma differential expression gene signature in the context of STRING protein association network
Navigating the disease landscape: knowledge representations for contextualizing molecular signatures. Mansoor Saqi, et al. Brief Bioinform. 2019 Mar;20(2):609-623. PMC6556902, Figure 2

Analysis of severe asthma differential expression gene signature in the context of STRING protein association network. (A) Fifty genes in the first shell of the 22-gene signature; (a–c) high-degree module interconnectivity genes; (1) calmodulins and HIF-1 signalling pathway, (2) TGF-beta signalling pathway, (3) cytokine–cytokine receptor interaction pathway and (4) circadian rhythm-related genes. (B) Diffusion state distance of gene sets; this measure is derived from similarity of random walk profiles for each pair of nodes. In grey—random pairs of nodes. Distances between members of asthma signatures to each other are shown in blue (severe asthma versus DisGeNet category shows distances between members of the two sets). Finally, 10 closest genes to the differential expression signature set are shown in green. (C) Ten closest genes to the severe asthma signature visualized in the STRING database viewer.

Automatic matches of the figure's words to Homo sapiens gene names (unchecked): BLM, TIPIN, CHEK1, CLSPN, PLXND1, ATR, MAP3K6, HNMT, MCM2, KCNN4, CLOCK, SYT13, CRY2, BMP5, SMAD1, FHOD1, ACVR2B, STAP2, BMP4, CALM2, CALM1, PTK6, NOG, KHDRBS2, KHDRBS1, FYN, IL1B, BMP6, UTRN, WNK4, RAPSN, IL19, IL20RB, AGRN, IL20, NPHS2, CPXM1, IL22RA1, ILK, FLT3, PTEN, YWHAB, MATK, YWHAZ, YWHAQ, YWHAG, SFN, YWHAE, SEMA3E, KRT73, IL18, HSD17B13, IL1R2, SLCO1B3
